Csf1r
Mus musculus, iPTMnet

Note: the organism is that of the substrates

Substrates (phosphorylation sites) (1):
- Csf1r (colony stimulating factor 1 receptor): Y559 (UniProt); Y697 (UniProt); Y706 (UniProt); Y721 (UniProt); Y807 (UniProt); Y921 (UniProt); Y974 (UniProt); PMID 15297464, 8262059, 1652061, 20504948, 17420255, 11850825
